Mbl2: innate immunity interactions
Curated in InnateDB. Organism: Mus musculus.

Fga interacts with Mbl2 (physical association). far western blotting, PMID 20375621
Fgb interacts with Mbl2 (physical association). far western blotting, PMID 20375621
Hepacam interacts with Mbl2 (physical association). unspecified method, PMID 18203261